Globoside Forssman (d18:0)
==========================

SwissLipids class SLM:000758186.
Synonyms: alpha-D-GalNAc-(1->3)-beta-D-GalNAc-(1->3)-alpha-D-Gal-(1->4)-beta-D-Gal-(1->4)-beta-D-Glc-(1<->1)-N-acylsphinganine
Parent class: Globoside Forssman
Formula: C53H94N3O28R
SMILES: [C@@H]1([C@H](O[C@@H](O[C@@H]2[C@H]([C@H](O[C@H]3[C@H](O[C@@H](O[C@@H]4[C@H](O[C@@H](OC[C@@H]([C@@H](CCCCCCCCCCCCCCC)O)NC(=O)*)[C@@H]([C@H]4O)O)CO)[C@@H]([C@H]3O)O)CO)O[C@@H]([C@@H]2O)CO)O)[C@@H]([C@H]1O[C@H]5[C@@H]([C@H]([C@@H](O)[C@H](O5)CO)O)NC(C)=O)NC(C)=O)CO)O
ChEBI: CHEBI:140713
Lipid structures in the class: 85